Caption: Comprehensive exploration of the heterogeneity of HCC analysis scheme. Through single-cell sequencing, HCC could be classified as three subtypes according to the expression level of marker genes PTPRC and FOXP3. Further single-cell metabolomic analysis revealed that the immunocompetent subtype is with upregulated urea cycle, the immunosuppressive subtype is with upregulated TCA cycle and inhibited glycolysis pathway, and the immunodeficient subtype presents upregulated nucleotide biosynthesis pathway.
Paper: The Development of Single-Cell Metabolism and Its Role in Studying Cancer Emergent Properties. Dingju Wei, et al. Front Oncol. 2021;11:814085. PMC8784738, F4
Pathway figure: Development of Single-Cell Metabolism and Its Role in Studying Cancer Emergent Properties
